Pathway figure: TORC1 regulates the transcriptional response to glucose and developmental cycle via the Tap42-Sit4-Rrd1/2 pathway in Saccharomyces cerevisiae
Paper: TORC1 regulates the transcriptional response to glucose and developmental cycle via the Tap42-Sit4-Rrd1/2 pathway in Saccharomyces cerevisiae. Mohammad Alfatah, et al. BMC Biol. 2021;19:95. PMC8103650, F10

Caption: Model for regulation of the transcriptional response to glucose by TORC1 and PKA. Based on the literature and our data, we depict how PKA and TORC1 regulate the glucose response. a In the absence of glucose, the PKA and TORC1 pathways are inactive. Bcy1 binds to Tpk1-3 and keeps the protein kinase A inactive. This results in activation of transcriptional repressors Dot6 and Stb3, the protein kinase Rim15 and stress-responsive transcription factors Msn2/Msn4. Sfp1, transcription factor for ribosome biogenesis and protein synthesis genes, is kept inactive. In the absence of TORC1 activity, the PP2A-like protein phosphatase Sit4/Rrd1/2 module dissociates from Tap42 and dephosphorylates unidentified proteins to inhibit the transcriptional response to glucose. b In the presence of glucose, the PKA and TORC1 pathways are activated. Ras2 and Gpa2 activate the adenylate cyclase Cyr1 to produce cAMP which binds to Bcy1 and releases Tpk1-3 from Bcy1’s inhibitory effect. PKA inactivates Dot6, Stb3, Rim15, and Msn2/Msn4 and activates Sfp1. TORC1 is activated by glucose through Gtr1/Gtr2-dependent and Gtr1/Gtr2-independent mechanisms. In the presence of active TORC1, Tap42 binds to Sit4/Rrd1/2 module and keeps it inactive thereby preventing its inhibitory effect on the transcriptional response to glucose. Activation of the transcriptional response to glucose is essential for spore germination
